# PTPRO
Organism: Homo sapiens
Protein name: Receptor-type tyrosine-protein phosphatase O

Receptors in cell-cell communication lists:
- CD300C (CMRF35-like molecule 6): listed by Cellinker (via LIANA)
- ERBB2 (Receptor tyrosine-protein kinase erbB-2): listed by Cellinker (via LIANA)
- SIGLEC7 (Sialic acid-binding Ig-like lectin 7): listed by Cellinker (via LIANA)
- SIGLEC8 (Sialic acid-binding Ig-like lectin 8): listed by Cellinker (via LIANA)